Curated chemical-gene interactions, Comparative Toxicogenomics Database (part 1 of 5)
Organism: Boreogadus saida

The compound results in increased expression of mRNA:
- ABCA4, ABCB4, ABLIM1, ACOT11, ACSM3, ACTN3, ADAM28, ADAMTS16, ADGRG6, ADM2, AHRR, ALAS1, ALPK3, ANGPT1, ANKRD24, ANKS4B, ARHGEF18, ARHGEF26, ARID3A, ARPP21, ARSJ, ASAP2, ATP1A3, ATRAID, ATXN1, AVPR1A, BAMBI, BCOR, BDKRB2, BHMT, C21ORF91, C2CD4B, CA5A, CANX, CAPG, CCDC3, CCDC40, CCR9, CDH3, CDON, CDR2, CDS2, CELSR3, CEP57, CHTF18, CLDN11, CLEC11A, CLIC4, CLSTN1, CMKLR1, CNNM1, CNR1, COL11A1, COLEC12, COPS2, CPSF3, CPT1B, CREM, CSF1R, CSK, CTHRC1, CYCS, CYP11B1, CYP1A1, CYP1B1, CYP21A2, CYP2C8, CYP3A4, CYTL1, DCBLD2, DCHS2, DCLK1, DHRS3, DIO1, DLG5, DNAH10, DNAJC12, DNAJC24, DOCK10, DTWD1, DUSP14, DYNLT1, DYRK3, EEIG2, EFNA1, EGFR, EMILIN2, EML6, ENPP6, EPDR1, EPHA4, FADS3, FAM89B, FBN2, FBXO31, FBXO40, FES, FETUB, FGF6, FGF7, FHOD3, FILIP1L, FITM1, FLT4, FOXO1, GAB4, GCH1, GFPT2, GGT5, GJA5, GLS, GMEB1, GPC1, GPR156, GPT, GREM1, GRK6, H2AC21, H3C15, HES1, HKDC1, HMCN1, HRH1, HYCC2, IAPP, IFFO1, IGF1, IGSF21, IL18R1, IL20RA, ITGA2, ITM2C, JAG2, KCNG4, KCNH5, KCNJ2, KCNJ8, KCNN4, KCP, KDM6B, KIF26B, KIRREL3, KLHL30, KLHL6, KREMEN1, KRT33B, LAMA2, LAYN, LIPG, LMCD1 (PMID 34015484)
- LMX1A, LOXL2, LPAR3, LRP4, LRRC32, LUZP1, MAG, MAMDC4, MAP1A, MAP3K10, MAP3K5, MAP6D1, MARCKSL1, MCU, ME3, MED19, MEX3A, MID1, MIOX, MIS18BP1, MKL2, MMD2, MRVI1, MTCL1, MTUS2, MXD4, MYBPH, MYH6, MYO15B, MYO1B, MYO7B, NANOS3, NAT14, NCS1, NEB, NEK5, NFASC, NFATC2, NNT, NPAS2, NRCAM, NRM, NTN4, NUAK2, OGN, OIT3, OPRD1, PAPSS2, PDE4C, PDGFB, PER2, PGF, PGGHG, PHACTR1, PIM1, PLA2G12B, PLA2G4A, PLEKHG5, PNOC, PNP, POC1A, PPARG, PPEF2, PPP1R9B, PPP2R2C, PPTC7, PRKCD, PSAT1, PTCHD3, PTGER4, PTGS2, PTPRU, RASL11B, RASSF5, RDH10, REL, RELT, RETREG1, RGMA, RHOF, RIPK4, RMP24, RNA5SP528, RPS6KB1, RSBN1, RSPO3, RTN4RL2, RUNX2, RUNX3, S1PR1, SARM1, SCAMP5, SCARF1, SCG3, SCIN, SCN4A, SCUBE3, SDC2, SECISBP2L, SEMA3C, SEMA4F, SEMA6C, SEMA6D, SERPINH1, SEZ6L, SFXN5, SH3GLB2, SH3YL1, SLC25A29, SLC26A11, SLC26A9, SLC28A1, SLC44A5, SLC4A11, SLC5A6, SLC7A1, SLC7A5, SLC7A6, SLCO5A1, SLIT1, SMAD9, SMOX, SNX17, SOX4, SPAG1, SPEF2, SSBP3, SSPO, STXBP5, SUFU, SYNE2, SYPL1, SYTL2, TAT, TBC1D4, TECTA, TGM3, TIAM1, TIPARP, TLL1, TMEM131, TMEM145, TMEM168, TMEM204, TMEM64, TMEM91, TMX2-CTNND1, TNNT3, TP53I11, TP63 (PMID 34015484)
- TPTE2, TRAPPC12, TRIB2, TRIM35, TRPC7, TRPV1, TRPV4, TSC22D3, TTC8, TTYH1, UBE2H, USH2A, USP21, USP31, USP46, VAMP8, VAT1L, VEGFA, VEGFB, VMP1, WDR54, WLS, YAP1, YJEFN3, YPEL1, ZC3H12A, ZDHHC12, ZFTRAF1, ZNF703, ZRANB1 (PMID 34015484)
- CAT, CYP1A, SOD1, SOD2 (PMID 19709761)

The compound results in decreased expression of mRNA:
- ABCA7, ADAM33, ADAMTS9, AFG2A, AFG2B, ANGPTL2, ANKRD33B, ANPEP, BCAR3, CACNA1D, CBX7, CCDC85B, CD9, CDK6, CRACR2A, CTBP2, CXCR4, CYP24A1, CYP7A1, DACH1, DACH2, DCHS1, DENND4C, DNAI3, DNHD1, DOCK11, DTX3L, EDRF1, EGFL6, EPHA2, EPHA7, ESPL1, FAM20A, FERMT1, FGF13, FGFR4, FOXP4, GALNT16, GJB6, GOLT1A, GRAMD1B, GSAP, ID1, ID4, IER5L, IL21R, IL4I1, ISM1, ITGA6, ITGAM, KNL1, L3MBTL2, LAMB4, LFNG, LZTS2, MLKL, MOBP, MSS51, MYOF, NAF1, NPPC, NRP1, OSBPL10, PCOLCE2, PHKA2, PIK3R5, PLCD1, PLK4, RAD51C, RARRES3, ROBO1, SASS6, SELP, SLC12A5, SMTN, SNAI2, SNORA15B-1, SOCS1, SOX13, SOX9, SPATA20, STXBP6, SYNE1, TBC1D30, TLE3, TMEM45B, TMPRSS9, TMX3, TOE1, TRPM4, TTYH2, URB1, VCAN, VEGFC, ZNF503 (PMID 34015484)

The compound results in increased activity of protein:
- CAT, CYP1A (PMID 19709761)

The compound results in increased expression of protein:
- CAT, CYP1A (PMID 19709761)

The compound affects the expression of mRNA:
- APLNR (PMID 34015484)

Interactions in context:
- [the compound co-treated with Ethinyl Estradiol] results in increased expression of AASS mRNA (PMID 34015484)
- [the compound co-treated with Ethinyl Estradiol] results in increased expression of ABCA4 mRNA (PMID 34015484)
- [the compound co-treated with Ethinyl Estradiol] results in increased expression of ABCB4 mRNA (PMID 34015484)
- [the compound co-treated with Ethinyl Estradiol] results in decreased expression of ABCC5 mRNA (PMID 34015484)
- [the compound co-treated with Ethinyl Estradiol] results in decreased expression of ABCC6 mRNA (PMID 34015484)
- [the compound co-treated with Ethinyl Estradiol] results in increased expression of ABCD2 mRNA (PMID 34015484)
- [the compound co-treated with Ethinyl Estradiol] results in decreased expression of ABHD15 mRNA (PMID 34015484)
- [the compound co-treated with Ethinyl Estradiol] results in decreased expression of ABHD17B mRNA (PMID 34015484)
- [the compound co-treated with Ethinyl Estradiol] results in increased expression of ABHD3 mRNA (PMID 34015484)
- [the compound co-treated with Ethinyl Estradiol] results in increased expression of ABLIM1 mRNA (PMID 34015484)
- [the compound co-treated with Ethinyl Estradiol] results in decreased expression of ABO mRNA (PMID 34015484)
- [the compound co-treated with Ethinyl Estradiol] results in decreased expression of ABTB1 mRNA (PMID 34015484)
- [the compound co-treated with Ethinyl Estradiol] results in decreased expression of ACER3 mRNA (PMID 34015484)
- [the compound co-treated with Ethinyl Estradiol] results in decreased expression of ACKR3 mRNA (PMID 34015484)
- [the compound co-treated with Ethinyl Estradiol] results in decreased expression of ACSL1 mRNA (PMID 34015484)
- [the compound co-treated with Ethinyl Estradiol] results in increased expression of ACSM3 mRNA (PMID 34015484)
- [the compound co-treated with Ethinyl Estradiol] results in decreased expression of ACTC1 mRNA (PMID 34015484)
- [the compound co-treated with Ethinyl Estradiol] results in increased expression of ACTN3 mRNA (PMID 34015484)
- [the compound co-treated with Ethinyl Estradiol] results in decreased expression of ACVR2B mRNA (PMID 34015484)
- [the compound co-treated with Ethinyl Estradiol] results in increased expression of ADAM28 mRNA (PMID 34015484)
- [the compound co-treated with Ethinyl Estradiol] results in increased expression of ADAMTS16 mRNA (PMID 34015484)
- [the compound co-treated with Ethinyl Estradiol] results in increased expression of ADAMTS5 mRNA (PMID 34015484)
- [the compound co-treated with Ethinyl Estradiol] results in decreased expression of ADAMTS9 mRNA (PMID 34015484)
- [the compound co-treated with Ethinyl Estradiol] results in decreased expression of ADAMTSL4 mRNA (PMID 34015484)
- [the compound co-treated with Ethinyl Estradiol] results in increased expression of ADAT1 mRNA (PMID 34015484)
- [the compound co-treated with Ethinyl Estradiol] results in decreased expression of ADCY6 mRNA (PMID 34015484)
- [the compound co-treated with Ethinyl Estradiol] results in increased expression of ADCYAP1 mRNA (PMID 34015484)
- [the compound co-treated with Ethinyl Estradiol] results in decreased expression of ADGRE5 mRNA (PMID 34015484)
- [the compound co-treated with Ethinyl Estradiol] results in increased expression of ADM2 mRNA (PMID 34015484)
- [the compound co-treated with Ethinyl Estradiol] results in increased expression of ADPRM mRNA (PMID 34015484)
- [the compound co-treated with Ethinyl Estradiol] results in decreased expression of ADRA1D mRNA (PMID 34015484)
- [the compound co-treated with Ethinyl Estradiol] results in decreased expression of ADRA2B mRNA (PMID 34015484)
- [the compound co-treated with Ethinyl Estradiol] results in decreased expression of AFF2 mRNA (PMID 34015484)
- [the compound co-treated with Ethinyl Estradiol] results in decreased expression of AGAP2 mRNA (PMID 34015484)
- [the compound co-treated with Ethinyl Estradiol] results in decreased expression of AGFG1 mRNA (PMID 34015484)
- [the compound co-treated with Ethinyl Estradiol] results in decreased expression of AGPAT5 mRNA (PMID 34015484)
- [the compound co-treated with Ethinyl Estradiol] results in increased expression of AGR2 mRNA (PMID 34015484)
- [the compound co-treated with Ethinyl Estradiol] results in decreased expression of AGTR1 mRNA (PMID 34015484)
- [the compound co-treated with Ethinyl Estradiol] results in increased expression of AHRR mRNA (PMID 34015484)
- [the compound co-treated with Ethinyl Estradiol] results in increased expression of ALAS1 mRNA (PMID 34015484)
- [the compound co-treated with Ethinyl Estradiol] results in decreased expression of ALDH16A1 mRNA (PMID 34015484)
- [the compound co-treated with Ethinyl Estradiol] results in increased expression of ALDOC mRNA (PMID 34015484)
- [the compound co-treated with Ethinyl Estradiol] results in increased expression of ALPK3 mRNA (PMID 34015484)
- [the compound co-treated with Ethinyl Estradiol] results in decreased expression of AMPD2 mRNA (PMID 34015484)
- [the compound co-treated with Ethinyl Estradiol] results in increased expression of ANGPT1 mRNA (PMID 34015484)
- [the compound co-treated with Ethinyl Estradiol] results in decreased expression of ANGPTL2 mRNA (PMID 34015484)
- [the compound co-treated with Ethinyl Estradiol] results in decreased expression of ANGPTL3 mRNA (PMID 34015484)
- [the compound co-treated with Ethinyl Estradiol] results in decreased expression of ANK3 mRNA (PMID 34015484)
- [the compound co-treated with Ethinyl Estradiol] results in decreased expression of ANKDD1B mRNA (PMID 34015484)
- [the compound co-treated with Ethinyl Estradiol] results in decreased expression of ANKRD16 mRNA (PMID 34015484)
- [the compound co-treated with Ethinyl Estradiol] results in increased expression of ANKRD24 mRNA (PMID 34015484)
- [the compound co-treated with Ethinyl Estradiol] results in decreased expression of ANKRD33B mRNA (PMID 34015484)
- [the compound co-treated with Ethinyl Estradiol] results in decreased expression of ANKS6 mRNA (PMID 34015484)
- [the compound co-treated with Ethinyl Estradiol] results in decreased expression of ANO8 mRNA (PMID 34015484)
- [the compound co-treated with Ethinyl Estradiol] results in decreased expression of ANPEP mRNA (PMID 34015484)
- [the compound co-treated with Ethinyl Estradiol] results in decreased expression of ANXA3 mRNA (PMID 34015484)
- [the compound co-treated with Ethinyl Estradiol] results in increased expression of APBB2 mRNA (PMID 34015484)
- [the compound co-treated with Ethinyl Estradiol] affects the expression of APLNR mRNA (PMID 34015484)
- [the compound co-treated with Ethinyl Estradiol] results in decreased expression of APOA4 mRNA (PMID 34015484)
- [the compound co-treated with Ethinyl Estradiol] results in decreased expression of APOB mRNA (PMID 34015484)
- [the compound co-treated with Ethinyl Estradiol] results in decreased expression of APOE mRNA (PMID 34015484)
- [the compound co-treated with Ethinyl Estradiol] results in decreased expression of APOLD1 mRNA (PMID 34015484)
- [the compound co-treated with Ethinyl Estradiol] results in decreased expression of AQP10 mRNA (PMID 34015484)
- [the compound co-treated with Ethinyl Estradiol] results in decreased expression of ARFIP1 mRNA (PMID 34015484)
- [the compound co-treated with Ethinyl Estradiol] results in increased expression of ARG1 mRNA (PMID 34015484)
- [the compound co-treated with Ethinyl Estradiol] results in increased expression of ARHGAP19-SLIT1 mRNA (PMID 34015484)
- [the compound co-treated with Ethinyl Estradiol] results in increased expression of ARHGAP4 mRNA (PMID 34015484)
- [the compound co-treated with Ethinyl Estradiol] results in increased expression of ARHGEF18 mRNA (PMID 34015484)
- [the compound co-treated with Ethinyl Estradiol] results in decreased expression of ARHGEF25 mRNA (PMID 34015484)
- [the compound co-treated with Ethinyl Estradiol] results in increased expression of ARHGEF26 mRNA (PMID 34015484)
- [the compound co-treated with Ethinyl Estradiol] results in increased expression of ARID3A mRNA (PMID 34015484)
- [the compound co-treated with Ethinyl Estradiol] results in increased expression of ARPC5 mRNA (PMID 34015484)
- [the compound co-treated with Ethinyl Estradiol] results in increased expression of ARPP21 mRNA (PMID 34015484)
- [the compound co-treated with Ethinyl Estradiol] results in decreased expression of ARRB2 mRNA (PMID 34015484)
- [the compound co-treated with Ethinyl Estradiol] results in decreased expression of ARSG mRNA (PMID 34015484)
- [the compound co-treated with Ethinyl Estradiol] results in increased expression of ARSJ mRNA (PMID 34015484)
- [the compound co-treated with Ethinyl Estradiol] results in increased expression of ASAP2 mRNA (PMID 34015484)
- [the compound co-treated with Ethinyl Estradiol] results in decreased expression of ASB9 mRNA (PMID 34015484)
- [the compound co-treated with Ethinyl Estradiol] results in decreased expression of ASMTL mRNA (PMID 34015484)
- [the compound co-treated with Ethinyl Estradiol] results in decreased expression of ASTE1 mRNA (PMID 34015484)
- [the compound co-treated with Ethinyl Estradiol] results in increased expression of ATAD3C mRNA (PMID 34015484)
- [the compound co-treated with Ethinyl Estradiol] results in increased expression of ATF5 mRNA (PMID 34015484)
- [the compound co-treated with Ethinyl Estradiol] results in increased expression of ATOH8 mRNA (PMID 34015484)
- [the compound co-treated with Ethinyl Estradiol] results in decreased expression of ATP13A2 mRNA (PMID 34015484)
- [the compound co-treated with Ethinyl Estradiol] results in decreased expression of ATP13A3 mRNA (PMID 34015484)
- [the compound co-treated with Ethinyl Estradiol] results in increased expression of ATP1A3 mRNA (PMID 34015484)
- [the compound co-treated with Ethinyl Estradiol] results in increased expression of ATP1B2 mRNA (PMID 34015484)
- [the compound co-treated with Ethinyl Estradiol] results in decreased expression of ATP2B4 mRNA (PMID 34015484)
- [the compound co-treated with Ethinyl Estradiol] results in decreased expression of ATP5IF1 mRNA (PMID 34015484)
- [the compound co-treated with Ethinyl Estradiol] results in increased expression of ATP6V0A2 mRNA (PMID 34015484)
- [the compound co-treated with Ethinyl Estradiol] results in decreased expression of ATP7B mRNA (PMID 34015484)
- [the compound co-treated with Ethinyl Estradiol] results in decreased expression of ATP8B2 mRNA (PMID 34015484)
- [the compound co-treated with Ethinyl Estradiol] results in increased expression of ATRAID mRNA (PMID 34015484)
- [the compound co-treated with Ethinyl Estradiol] affects the expression of ATXN1 mRNA (PMID 34015484)
- [the compound co-treated with Ethinyl Estradiol] results in increased expression of ATXN7L2 mRNA (PMID 34015484)
- [the compound co-treated with Ethinyl Estradiol] results in increased expression of AVPR1A mRNA (PMID 34015484)
- [the compound co-treated with Ethinyl Estradiol] results in decreased expression of AXIN1 mRNA (PMID 34015484)
- [the compound co-treated with Ethinyl Estradiol] results in increased expression of B3GALT2 mRNA (PMID 34015484)
- [the compound co-treated with Ethinyl Estradiol] results in increased expression of BABAM1 mRNA (PMID 34015484)
- [the compound co-treated with Ethinyl Estradiol] results in increased expression of BAG1 mRNA (PMID 34015484)
- [the compound co-treated with Ethinyl Estradiol] results in decreased expression of BAIAP2 mRNA (PMID 34015484)
- [the compound co-treated with Ethinyl Estradiol] results in decreased expression of BAIAP2L1 mRNA (PMID 34015484)
- [the compound co-treated with Ethinyl Estradiol] results in increased expression of BAIAP2L2 mRNA (PMID 34015484)
- [the compound co-treated with Ethinyl Estradiol] results in increased expression of BAMBI mRNA (PMID 34015484)
- [the compound co-treated with Ethinyl Estradiol] results in decreased expression of BCAR3 mRNA (PMID 34015484)
- [the compound co-treated with Ethinyl Estradiol] results in decreased expression of BCAT2 mRNA (PMID 34015484)
- [the compound co-treated with Ethinyl Estradiol] results in decreased expression of BCL2L13 mRNA (PMID 34015484)
- [the compound co-treated with Ethinyl Estradiol] results in decreased expression of BCO2 mRNA (PMID 34015484)
- [the compound co-treated with Ethinyl Estradiol] results in increased expression of BCOR mRNA (PMID 34015484)
- [the compound co-treated with Ethinyl Estradiol] results in increased expression of BDKRB2 mRNA (PMID 34015484)
- [the compound co-treated with Ethinyl Estradiol] results in increased expression of BHMT mRNA (PMID 34015484)
- [the compound co-treated with Ethinyl Estradiol] results in decreased expression of BIN2 mRNA (PMID 34015484)
- [the compound co-treated with Ethinyl Estradiol] results in decreased expression of BMAL2 mRNA (PMID 34015484)
- [the compound co-treated with Ethinyl Estradiol] results in decreased expression of BMP7 mRNA (PMID 34015484)
- [the compound co-treated with Ethinyl Estradiol] results in decreased expression of BNIP3L mRNA (PMID 34015484)
- [the compound co-treated with Ethinyl Estradiol] results in decreased expression of BSPRY mRNA (PMID 34015484)
- [the compound co-treated with Ethinyl Estradiol] results in increased expression of BTBD6 mRNA (PMID 34015484)
- [the compound co-treated with Ethinyl Estradiol] results in decreased expression of C15ORF39 mRNA (PMID 34015484)
- [the compound co-treated with Ethinyl Estradiol] results in increased expression of C21ORF91 mRNA (PMID 34015484)
- [the compound co-treated with Ethinyl Estradiol] results in decreased expression of C22ORF39 mRNA (PMID 34015484)
- [the compound co-treated with Ethinyl Estradiol] results in increased expression of C2CD4B mRNA (PMID 34015484)
- [the compound co-treated with Ethinyl Estradiol] results in decreased expression of C3 mRNA (PMID 34015484)
- [the compound co-treated with Ethinyl Estradiol] results in decreased expression of C3ORF52 mRNA (PMID 34015484)
- [the compound co-treated with Ethinyl Estradiol] results in decreased expression of C5ORF22 mRNA (PMID 34015484)
- [the compound co-treated with Ethinyl Estradiol] results in increased expression of CAAP1 mRNA (PMID 34015484)
- [the compound co-treated with Ethinyl Estradiol] results in increased expression of CABLES2 mRNA (PMID 34015484)
- [the compound co-treated with Ethinyl Estradiol] results in increased expression of CABP1 mRNA (PMID 34015484)
- [the compound co-treated with Ethinyl Estradiol] results in increased expression of CACNA1G mRNA (PMID 34015484)
- [the compound co-treated with Ethinyl Estradiol] results in increased expression of CACNB4 mRNA (PMID 34015484)
- [the compound co-treated with Ethinyl Estradiol] results in increased expression of CAMK4 mRNA (PMID 34015484)
- [the compound co-treated with Ethinyl Estradiol] results in decreased expression of CAMKK2 mRNA (PMID 34015484)
- [the compound co-treated with Ethinyl Estradiol] results in decreased expression of CAMSAP1 mRNA (PMID 34015484)
- [the compound co-treated with Ethinyl Estradiol] results in decreased expression of CANT1 mRNA (PMID 34015484)
- [the compound co-treated with Ethinyl Estradiol] results in increased expression of CANX mRNA (PMID 34015484)
- [the compound co-treated with Ethinyl Estradiol] results in increased expression of CAPG mRNA (PMID 34015484)
- [the compound co-treated with Ethinyl Estradiol] results in decreased expression of CAPN1 mRNA (PMID 34015484)
- [the compound co-treated with Ethinyl Estradiol] results in decreased expression of CAPN3 mRNA (PMID 34015484)
- [the compound co-treated with Ethinyl Estradiol] results in decreased expression of CAPN6 mRNA (PMID 34015484)
- [the compound co-treated with Ethinyl Estradiol] results in decreased expression of CASP2 mRNA (PMID 34015484)
- [the compound co-treated with Ethinyl Estradiol] results in decreased expression of CASQ1 mRNA (PMID 34015484)
- [the compound co-treated with Ethinyl Estradiol] results in decreased expression of CBX1 mRNA (PMID 34015484)
- [the compound co-treated with Ethinyl Estradiol] results in decreased expression of CCDC102A mRNA (PMID 34015484)
- [the compound co-treated with Ethinyl Estradiol] results in decreased expression of CCDC120 mRNA (PMID 34015484)
- [the compound co-treated with Ethinyl Estradiol] results in increased expression of CCDC137 mRNA (PMID 34015484)
- [the compound co-treated with Ethinyl Estradiol] results in decreased expression of CCDC18 mRNA (PMID 34015484)
- [the compound co-treated with Ethinyl Estradiol] results in increased expression of CCDC3 mRNA (PMID 34015484)
- [the compound co-treated with Ethinyl Estradiol] results in decreased expression of CCDC39 mRNA (PMID 34015484)
- [the compound co-treated with Ethinyl Estradiol] results in increased expression of CCDC40 mRNA (PMID 34015484)
- [the compound co-treated with Ethinyl Estradiol] results in increased expression of CCNL1 mRNA (PMID 34015484)
- [the compound co-treated with Ethinyl Estradiol] results in increased expression of CCR9 mRNA (PMID 34015484)
- [the compound co-treated with Ethinyl Estradiol] results in decreased expression of CD81 mRNA (PMID 34015484)
- [the compound co-treated with Ethinyl Estradiol] results in increased expression of CDH3 mRNA (PMID 34015484)
- [the compound co-treated with Ethinyl Estradiol] results in decreased expression of CDK6 mRNA (PMID 34015484)
- [the compound co-treated with Ethinyl Estradiol] results in increased expression of CDON mRNA (PMID 34015484)
- [the compound co-treated with Ethinyl Estradiol] results in increased expression of CEBPB mRNA (PMID 34015484)
- [the compound co-treated with Ethinyl Estradiol] results in increased expression of CELSR3 mRNA (PMID 34015484)
- [the compound co-treated with Ethinyl Estradiol] results in decreased expression of CENATAC mRNA (PMID 34015484)
- [the compound co-treated with Ethinyl Estradiol] results in decreased expression of CEP104 mRNA (PMID 34015484)
- [the compound co-treated with Ethinyl Estradiol] results in increased expression of CEP57 mRNA (PMID 34015484)
- [the compound co-treated with Ethinyl Estradiol] results in decreased expression of CEP68 mRNA (PMID 34015484)
- [the compound co-treated with Ethinyl Estradiol] results in decreased expression of CERS2 mRNA (PMID 34015484)
- [the compound co-treated with Ethinyl Estradiol] results in decreased expression of CERT1 mRNA (PMID 34015484)
- [the compound co-treated with Ethinyl Estradiol] results in decreased expression of CFAP410 mRNA (PMID 34015484)
- [the compound co-treated with Ethinyl Estradiol] results in increased expression of CFAP97D1 mRNA (PMID 34015484)
- [the compound co-treated with Ethinyl Estradiol] results in decreased expression of CHKA mRNA (PMID 34015484)
- [the compound co-treated with Ethinyl Estradiol] results in increased expression of CHRM3 mRNA (PMID 34015484)
- [the compound co-treated with Ethinyl Estradiol] results in increased expression of CHRNA6 mRNA (PMID 34015484)
- [the compound co-treated with Ethinyl Estradiol] results in increased expression of CHST1 mRNA (PMID 34015484)
- [the compound co-treated with Ethinyl Estradiol] results in increased expression of CHTF18 mRNA (PMID 34015484)
- [the compound co-treated with Ethinyl Estradiol] results in increased expression of CIART mRNA (PMID 34015484)
- [the compound co-treated with Ethinyl Estradiol] results in increased expression of CIITA mRNA (PMID 34015484)
- [the compound co-treated with Ethinyl Estradiol] results in increased expression of CLDN11 mRNA (PMID 34015484)
- [the compound co-treated with Ethinyl Estradiol] results in decreased expression of CLDN3 mRNA (PMID 34015484)
- [the compound co-treated with Ethinyl Estradiol] results in increased expression of CLEC11A mRNA (PMID 34015484)
- [the compound co-treated with Ethinyl Estradiol] results in increased expression of CLIC4 mRNA (PMID 34015484)
- [the compound co-treated with Ethinyl Estradiol] results in decreased expression of CLIC5 mRNA (PMID 34015484)
- [the compound co-treated with Ethinyl Estradiol] results in decreased expression of CLIP1 mRNA (PMID 34015484)
- [the compound co-treated with Ethinyl Estradiol] results in increased expression of CLSTN2 mRNA (PMID 34015484)
- [the compound co-treated with Ethinyl Estradiol] results in decreased expression of CLUH mRNA (PMID 34015484)
- [the compound co-treated with Ethinyl Estradiol] results in increased expression of CMKLR1 mRNA (PMID 34015484)
- [the compound co-treated with Ethinyl Estradiol] results in increased expression of CMPK2 mRNA (PMID 34015484)
- [the compound co-treated with Ethinyl Estradiol] results in decreased expression of CNKSR3 mRNA (PMID 34015484)
- [the compound co-treated with Ethinyl Estradiol] results in decreased expression of CNPY4 mRNA (PMID 34015484)
- [the compound co-treated with Ethinyl Estradiol] results in increased expression of CNR1 mRNA (PMID 34015484)
- [the compound co-treated with Ethinyl Estradiol] results in increased expression of CNTN5 mRNA (PMID 34015484)
- [the compound co-treated with Ethinyl Estradiol] results in increased expression of COL11A1 mRNA (PMID 34015484)
- [the compound co-treated with Ethinyl Estradiol] results in increased expression of COL11A2 mRNA (PMID 34015484)
- [the compound co-treated with Ethinyl Estradiol] results in increased expression of COL12A1 mRNA (PMID 34015484)
- [the compound co-treated with Ethinyl Estradiol] results in increased expression of COL21A1 mRNA (PMID 34015484)
- [the compound co-treated with Ethinyl Estradiol] results in decreased expression of COL5A1 mRNA (PMID 34015484)
- [the compound co-treated with Ethinyl Estradiol] results in increased expression of COLEC12 mRNA (PMID 34015484)
- [the compound co-treated with Ethinyl Estradiol] results in decreased expression of COLGALT1 mRNA (PMID 34015484)
- [the compound co-treated with Ethinyl Estradiol] results in decreased expression of COLQ mRNA (PMID 34015484)
- [the compound co-treated with Ethinyl Estradiol] results in decreased expression of COMT mRNA (PMID 34015484)
- [the compound co-treated with Ethinyl Estradiol] results in increased expression of COPS2 mRNA (PMID 34015484)
- [the compound co-treated with Ethinyl Estradiol] results in increased expression of COPZ2 mRNA (PMID 34015484)
- [the compound co-treated with Ethinyl Estradiol] results in decreased expression of COQ8A mRNA (PMID 34015484)
- [the compound co-treated with Ethinyl Estradiol] results in decreased expression of CORO1B mRNA (PMID 34015484)
- [the compound co-treated with Ethinyl Estradiol] results in decreased expression of CORO2A mRNA (PMID 34015484)
- [the compound co-treated with Ethinyl Estradiol] results in decreased expression of CPEB3 mRNA (PMID 34015484)
- [the compound co-treated with Ethinyl Estradiol] results in increased expression of CPLX4 mRNA (PMID 34015484)
- [the compound co-treated with Ethinyl Estradiol] results in decreased expression of CPN1 mRNA (PMID 34015484)
- [the compound co-treated with Ethinyl Estradiol] results in decreased expression of CPN2 mRNA (PMID 34015484)
- [the compound co-treated with Ethinyl Estradiol] results in decreased expression of CPNE3 mRNA (PMID 34015484)
- [the compound co-treated with Ethinyl Estradiol] results in increased expression of CPSF3 mRNA (PMID 34015484)
- [the compound co-treated with Ethinyl Estradiol] results in increased expression of CPT1B mRNA (PMID 34015484)

Compound: Benzo(a)pyrene (MeSH D001564)
